MNXR180327: Transport of 2-Methyl-3-Oxopropanoate, Mitochondrial

Reaction: 2-methyl-3-oxopropanoate [side 1] = 2-methyl-3-oxopropanoate [side 2]
Mass and charge balanced. Transport between compartments.
Compounds:
- 2-methyl-3-oxopropanoate (MNXM305; chebi:57700), C4H5O3, charge -1, SMILES CC(C=O)C(=O)[O-]

The same reaction in each source database:
- BiGG 2MOPtm (Transport of 2-Methyl-3-Oxopropanoate, Mitochondrial): 2-Methyl-3-oxopropanoate [mitochondrion] = 2-Methyl-3-oxopropanoate [cytosol]
- BiGG DM_2mop_m (Demand 2-Methyl-3-oxopropanoate): 2-Methyl-3-oxopropanoate [model boundary] = 2-Methyl-3-oxopropanoate [mitochondrion]
- ModelSEED rxn33511 (TR_met415_c_p): 3-Oxo-2-methylpropanoate [inside] = 3-Oxo-2-methylpropanoate [outside]
- ModelSEED rxn33512 (TR_met415_c_r): 3-Oxo-2-methylpropanoate [inside] = 3-Oxo-2-methylpropanoate [outside]
- ModelSEED rxn33513 (TR_met415_c_v): 3-Oxo-2-methylpropanoate [inside] = 3-Oxo-2-methylpropanoate [outside]
- VMH 2MOPtm: 2-methyl-3-oxopropanoate [cytosol] => 2-methyl-3-oxopropanoate [mitochondrion]
